# nematocidal protein AidA
KEGG ortholog K20275
Symbol: aidA

Pathways
- Quorum sensing (map02024)

References
- Huber B et al. Identification of a novel virulence factor in Burkholderia cenocepacia H111 required for efficient slow killing of Caenorhabditis elegans. Infect Immun 72:7220-30 (2004) PMID:15557647
